# norfluorocurarine 18-hydroxylase
EC 1.14.14.188
Class: Oxidoreductases > Acting on paired donors, with incorporation or reduction of molecular oxygen > With reduced flavin or flavoprotein as one donor, and incorporation of one atom of oxygen into the other donor
Systematic name: (19E)-cura-2(16),19-dien-17-al,[NADPH---hemoprotein reductase]:oxygen oxidoreductase (18-hydroxylating)
Also called: norfluorocurarine oxidase; CYP71A144

## Reaction
* norfluorocurarine + [reduced NADPH---hemoprotein reductase] + O2 = 18-hydroxynorfluorocurarine + [oxidized NADPH---hemoprotein reductase] + H2O

## Reactions in KEGG
* Norfluorocurarine + [Reduced NADPH---hemoprotein reductase] + Oxygen <=> 18-Hydroxynorfluorocurarine + [Oxidized NADPH---hemoprotein reductase] + H2O (R13332)

## Substrates
* norfluorocurarine; [reduced NADPH---hemoprotein reductase]; O2

## Products
* 18-hydroxynorfluorocurarine; [oxidized NADPH---hemoprotein reductase]; H2O

## Pathways
* Indole alkaloid biosynthesis (map00901)
* Metabolic pathways (map01100)
* Biosynthesis of secondary metabolites (map01110)

## Comment
* A cytochrome P-450 (heme-thiolate) protein. The enzyme, isolated from the tree Strychnos nux-vomica, participates in the biosynthesis of strychnine.

## Orthologs
* norfluorocurarine 18-hydroxylase (NO, K27782)

## History
* EC 1.14.14.188 created 2024

## References
* Hong B et al. Biosynthesis of strychnine. Nature 607:617-622 (2022) PMID:35794473
